SxtT, Rieske oxygenase (MITE MITE0000467; uniprot C3RVQ0, genpept ACG63840.1)

Cofactors: FeS

Reaction 1: hydroxylation, monooxygenation, oxidation. Hydroxylation
  N=C1N[C@@H]2C(CO)NC(=N)N3CC[C@H](O)[C@@]23N1 => N=C1N[C@@H]2C(CO)NC(=N)N3CCC(O)(O)[C@@]23N1 [intermediate]
  N=C1N[C@@H]2C(COC(N)=O)NC(=N)N3CC[C@H](O)[C@@]23N1 => N=C1N[C@@H]2C(COC(N)=O)NC(=N)N3CCC(O)(O)[C@@]23N1 [intermediate]
  reaction SMARTS: [#7:1]12/[#6@@:2]3(-[#7:10]-[#6:11](=[#7:14])-[#7:12]-[#6@@:3]-3/[#6:4](-[#6:15]-[#8:16])-[#7:5]-[#6:6]-1=[#7:13])-[#6@@:7](/[#8:17])-[#6:8]-[#6:9]-2>>[#7:1]12/[#6@@:2]3(-[#7:10]-[#6:11](=[#7:14])-[#7:12]-[#6@@:3]-3/[#6:4](-[#6:15]-[#8:16])-[#7:5]-[#6:6]-1=[#7:13])-[#6@@:7](-[#8:18])(/[#8:17])-[#6:8]-[#6:9]-2
  evidence: Heterologous expression, In vitro assay; doi:10.1021/jacs.8b08901

References: doi:10.1021/jacs.8b08901